MNXR130761: reaction in the MetaNetX namespace

Reaction: Succinyl-RRYIKA + SEPP-NH2 = Succinyl-RRYIKASEPP-NH2 + H2O
Not balanced or not checked.
Compounds:
- Succinyl-RRYIKA (MNXM163898; sabiorkM:26926)
- SEPP-NH2 (MNXM169096; sabiorkM:26939)
- Succinyl-RRYIKASEPP-NH2 (MNXM169162; sabiorkM:26940)
- H2O (WATER; mnx:WATER), H2O, charge 0, SMILES [H]O[H]
EC numbers: 3.4.21

The same reaction in each source database:
- SABIO-RK 11747: H2O + Succinyl-RRYIKASEPP-NH2 = Succinyl-RRYIKA + SEPP-NH2
